CBLC protein (gene CBLC, UniProt A6QPZ5, BMDBP02507)

Organism: Bos taurus
Type: enzyme
General function: Involved in calcium ion binding

Associated metabolites:
Zinc